POU4F2 (POU class 4 homeobox 2)
Homo sapiens, TRRUST v2

Content: regulatory links found by sentence-based text mining and checked by hand

Activated targets (2):
- HSP90AA1 (heat shock protein 90 alpha family class A member 1): PMID 15818685
- CCND1 (cyclin D1): PMID 17637757
